L-serine ammonia-lyase
Rhea reaction RHEA:19169

Enzyme classification: EC 4.3.1.17, L-serine ammonia-lyase
Equation: L-serine = pyruvate + NH4(+)
Participants:
- L-serine [L-serine zwitterion]: CHEBI:33384; formula C3H7NO3, charge 0; SMILES [NH3+][C@@H](CO)C(=O)[O-]
- pyruvate: CHEBI:15361; formula C3H3O3, charge -1; SMILES CC(=O)C(=O)[O-]
- NH4(+) [ammonium]: CHEBI:28938; formula H4N, charge 1; SMILES [NH4+]
Reaction SMILES (left to right): [NH3+][C@@H](CO)C(=O)[O-]>>CC(=O)C(=O)[O-].[H][N+]([H])([H])[H]
Status: approved, chemically balanced.
Gene Ontology function: GO:0003941 L-serine ammonia-lyase activity
Cross-references: EcoCyc 4.3.1.17-RXN; MetaCyc 4.3.1.17-RXN; M-CSA M0186; Reactome R-HSA-9034539.4; Reactome R-HSA-9929460.1; KEGG R00220
Comment: Multi-step reaction: RHEA:40663 + RHEA:40667 + RHEA:40671

Enzymes curated in Swiss-Prot (50 proteins, 34 organisms):
- Arabidopsis thaliana (Mouse-ear cress): SR, Serine racemase (Q2PGG3; physiological direction left-to-right; experimental; PMID:16483618)
- Dictyostelium discoideum (Social amoeba): srr, Serine racemase (Q54HH2; experimental; PMID:22311068, PMID:32474107); sds, L-serine dehydratase (Q86B06)
- Geobacter sulfurreducens (strain ATCC 51573 / DSM 12127 / PCA): tdcB, L-threonine ammonia-lyase (Q74FW6; experimental; PMID:18245290)
- Homo sapiens (Human): SDS, L-serine dehydratase/L-threonine deaminase (P20132; experimental; PMID:15618015, PMID:15689518, PMID:16580895, PMID:18342636); SDSL, Serine dehydratase-like (Q96GA7; experimental; PMID:16580895, PMID:18342636); SRR, Serine racemase (Q9GZT4; by similarity)
- Mus musculus (Mouse): Sdsl, Serine dehydratase-like (Q8R238; by similarity); Sds, L-serine dehydratase/L-threonine deaminase (Q8VBT2; by similarity); Srr, Serine racemase (Q9QZX7; experimental; PMID:12393813, PMID:12515328, PMID:15536068)
- Oryza sativa subsp. japonica (Rice): SERR, Serine racemase (Q7XSN8; physiological direction left-to-right; experimental; PMID:19249065, PMID:20564571)
- Rattus norvegicus (Rat): Sdsl, Serine dehydratase-like (A0A6N3IN21; experimental; PMID:33079132); Sds, L-serine dehydratase/L-threonine deaminase (P09367; experimental; PMID:15618015, PMID:7581747); Srr, Serine racemase (Q76EQ0; by similarity)
- Schizosaccharomyces pombe (strain 972 / ATCC 24843) (Fission yeast): sry1, Serine racemase (O59791; experimental; PMID:19640845)
- Solanum lycopersicum (Tomato) (Lycopersicon esculentum): TD2, Threonine dehydratase 2 biosynthetic, chloroplastic (P25306; experimental; PMID:17416643)
- Thermotoga maritima (strain ATCC 43589 / DSM 3109 / JCM 10099 / NBRC 100826 / MSB8): TM_0356, L-threonine ammonia-lyase (Q9WYJ1; experimental; PMID:33938999)
- Anaerotignum propionicum (Clostridium propionicum): L-serine dehydratase, alpha chain (P80212); L-serine dehydratase, beta chain (P80213)
- Bacillus subtilis (strain 168): sdaAA, Probable L-serine dehydratase, alpha chain (O34607); sdaAB, Probable L-serine dehydratase, beta chain (O34635)
- Bos taurus (Bovine): SRR, Serine racemase (A0JNI4; by similarity); SDS, L-serine dehydratase/L-threonine deaminase (Q0VCW4; by similarity)
- Escherichia coli (strain K12): tdcB, L-threonine dehydratase catabolic TdcB (P0AGF6); sdaA, L-serine dehydratase 1 (P16095); sdaB, L-serine dehydratase 2 (P30744); tdcG, L-serine dehydratase TdcG (P42630)
- Escherichia coli O157:H7: tdcB, L-threonine dehydratase catabolic TdcB (P0AGF8)
- Escherichia coli O6:H1 (strain CFT073 / ATCC 700928 / UPEC): tdcB, L-threonine dehydratase catabolic TdcB (P0AGF7)
- Haemophilus influenzae (strain ATCC 51907 / DSM 11121 / KW20 / Rd): sdaA, L-serine dehydratase (P71349)
- Helicobacter pylori (strain ATCC 700392 / 26695) (Campylobacter pylori): sdaA, L-serine dehydratase (P56072)
- Helicobacter pylori (strain J99 / ATCC 700824) (Campylobacter pylori J99): sdaA, L-serine dehydratase (Q9ZMU7)
- Latilactobacillus sakei (Lactobacillus sakei): sdhA, Probable L-serine dehydratase, alpha chain (Q48838)
- Mycobacterium bovis (strain ATCC BAA-935 / AF2122/97): sdaA, L-serine dehydratase (P66774)
- Mycobacterium tuberculosis (strain ATCC 25618 / H37Rv): sdaA, L-serine dehydratase (P9WGT5)
- Mycobacterium tuberculosis (strain CDC 1551 / Oshkosh): sdaA, L-serine dehydratase (P9WGT4)
- Oryza sativa subsp. indica (Rice): OsI_16936, Serine racemase (A2XWA9; by similarity)
- Peptoniphilus asaccharolyticus (Peptostreptococcus asaccharolyticus): sdhA, L-serine dehydratase, alpha chain (P33073); sdhB, L-serine dehydratase, beta chain (P33074)
- Saccharomyces cerevisiae (Baker's yeast): SDL1, L-serine dehydratase (P0CF23)
- Saccharomyces cerevisiae (strain ATCC 204508 / S288c) (Baker's yeast): YIL168W, Putative truncated L-serine dehydratase YIL168W (P0CF21); SDL1, Putative truncated L-serine dehydratase SDL1 (P0CF22); CHA1, Catabolic L-serine/threonine dehydratase (P25379)
- Saccharomyces cerevisiae (strain AWRI1631) (Baker's yeast): SDL1, L-serine dehydratase (B5VKE8)
- Saccharomyces cerevisiae (strain Lalvin EC1118 / Prise de mousse) (Baker's yeast): SDL1, L-serine dehydratase (C8ZAU6)
- Saccharomyces cerevisiae (strain RM11-1a) (Baker's yeast): SDL1, L-serine dehydratase (B3LU13)
- Saccharomyces cerevisiae (strain YJM789) (Baker's yeast): SDL1, L-serine dehydratase (A6ZVB1)
- Salmonella typhimurium (strain LT2 / SGSC1412 / ATCC 700720): tdcB, L-threonine dehydratase catabolic TdcB (P11954)
- Shigella flexneri: tdcB, L-threonine dehydratase catabolic TdcB (P0AGF9)
- Streptomyces coelicolor (strain ATCC BAA-471 / A3(2) / M145): sdaA, L-serine dehydratase (O86564)

Literature: PMID:19640845, PMID:14596599, PMID:18342636, PMID:38417345
